Mitochondrial complex inhibition leading to liver injury
Homo sapiens pathway, WikiPathways WP5034
Classified as: disease pathway

This is the AOP represented in https://aopwiki.org/aops/273: Mitochondrial complex inhibition leading to liver injury.

How the pathway is wired (the order is not curated; it follows the arrows of the diagram):
1. KE1655: Binding of inhibitor to mitochondrial complex V -> KE1544: Mitochondrial complex V inhibition
2. KE1544: Mitochondrial complex V inhibition -> KE1545: Decrease in mitochondrial phosphorylation
3. KE1545: Decrease in mitochondrial phosphorylation -> KE177: N/A, Mitochondrial dysfunction 1
4. KE177: N/A, Mitochondrial dysfunction 1 is linked to [Electron transport chain (oxidative phosphorylation)]
5. KE177: N/A, Mitochondrial dysfunction 1 -> KE889: Impaired proteostasis
6. KE889: Impaired proteostasis is linked to [Impaired proteostasis]
7. KE889: Impaired proteostasis is linked to [Unfolded protein response]
8. KE889: Impaired proteostasis -> KE55: N/A, Cell injury/death
9. KE55: N/A, Cell injury/death -> KE1548: Necrotic tissue
10. KE1548: Necrotic tissue is linked to [Necrosis]
11. KE1548: Necrotic tissue -> KE1549: Liver injury
12. KE888: Binding of inhibitor, NADH-ubiquinone oxidoreductase (complex I) -> KE887: Inhibition, NADH-ubiquinone oxidoreductase (complex I)
13. KE887: Inhibition, NADH-ubiquinone oxidoreductase (complex I) is linked to [Assembly of mitochondrial complex I]
14. KE887: Inhibition, NADH-ubiquinone oxidoreductase (complex I) -> KE1545: Decrease in mitochondrial phosphorylation
15. KE1653: Binding of inhibitor to mitochondrial complex III -> KE1542: Mitochondrial complex III antagonism
16. KE1542: Mitochondrial complex III antagonism is linked to [Assembly of mitochondrial complex III]
17. KE1542: Mitochondrial complex III antagonism -> KE1545: Decrease in mitochondrial phosphorylation
18. KE1654: Binding of inhibitor to mitochondrial complex IV -> KE1543: Mitochondrial complex IV inhibition
19. KE1543: Mitochondrial complex IV inhibition is linked to [Assembly of mitochondrial complex IV]
20. KE1543: Mitochondrial complex IV inhibition -> KE1545: Decrease in mitochondrial phosphorylation

Linked pathways: Assembly of mitochondrial complex I; Impaired proteostasis; Unfolded protein response; Autophagy; Necrosis; Apoptosis; Ferroptosis; Electron transport chain (oxidative phosphorylation); Assembly of mitochondrial complex III; Assembly of mitochondrial complex IV